Vitamin B6 metabolism in Yarrowia lipolytica CLIB122
Subsystem of OptFlux repository model iYali4, a genome-scale metabolic model of Yarrowia lipolytica CLIB122. It holds 6 reactions and 3 genes.

- H2O_H2O + 4-(phosphonooxy)-L-threonine_C4H8NO7P -> phosphate_H3O4P + 4-hydroxy-L-threonine_C4H9NO4 in the cytoplasm. 4-hydroxy-L-threonine synthase (EC 4.2.3.1), encoded by YALI0F23221g.
- H2O_H2O + oxygen_O2 + pyridoxamine 5'-phosphate_C8H13N2O5P -> ammonium_H3N + hydrogen peroxide_H2O2 + pyridoxal 5'-phosphate_C8H10NO6P in the cytoplasm. pyridoxamine 5'-phosphate oxidase (EC 1.4.3.5), encoded by YALI0D14322g.
- oxygen_O2 + pyridoxine 5'-phosphate_C8H12NO6P <-> hydrogen peroxide_H2O2 + pyridoxal 5'-phosphate_C8H10NO6P in the cytoplasm. pyridoxine 5'-phosphate oxidase (EC 1.4.3.5), encoded by YALI0D14322g.
- 2 H2O_H2O + ammonium_H3N + 0.5 oxygen_O2 + pyridoxal_C8H9NO3 -> 2 hydrogen peroxide_H2O2 + pyridoxamine_C8H12N2O2 in the cytoplasm. pyridoxal oxidase (EC 1.4.3.5), encoded by YALI0D14322g.
- oxygen_O2 + pyridoxine_C8H11NO3 -> hydrogen peroxide_H2O2 + pyridoxal_C8H9NO3 in the cytoplasm. pyridoxine oxidase (EC 1.4.3.5), encoded by YALI0D14322g.
- ATP_C10H16N5O13P3 + pyridoxine_C8H11NO3 -> H+_p+1 + ADP_C10H15N5O10P2 + pyridoxine 5'-phosphate_C8H12NO6P in the cytoplasm. pyridoxine kinase (EC 2.7.1.35), encoded by YALI0A08668g.